Reaction: 6-aminohexanoate = epsilon-caprolactam + H2O
Mass and charge balanced.

The same reaction in each source database:
- KEGG: epsilon-Caprolactam + H2O <=> 6-Aminohexanoate
- MetaCyc: 6-caprolactam + H2O => 6-aminohexanoate
- ModelSEED: H2O + epsilon-Caprolactam = Epsilcapramine

Names: 2-hydroxy-cyclohexan-1-one amidohydrolase; 2-Hydroxy-cyclohexan-1-one amidohydrolase; R05356
EC numbers: 3.5.2; 3.5.2.-
Source identifiers: KEGG R05356, MetaCyc R561-RXN, ModelSEED rxn03657
MetaNetX MNXR109507
